Organism: Pseudomonas aeruginosa PAO1
Location: Cytoplasmic Membrane
General function: sulfate transport, transmembrane transport
Specific function: sulfate transmembrane transporter activity, secondary active sulfate transmembrane transporter activity

Protein: probable sulfate transporter (PA1647)